UTS2 signalling
Organism: Mus musculus
Source: CellChatDB v2

Ligand -> receptor pairs (+ joins subunits):
Uts2 -> Uts2r (secreted signaling; KEGG: mmu04080)

Ligand-side genes: Uts2 (Urotensin-2)
Receptor genes: Uts2r (Urotensin-2 receptor)